A glycan

Properties:
* Mass: 3223.9
* Composition: (Gal)7 (Glc)1 (GlcNAc)7 (Man)3

Name of this glycan: (Gal)7 (Glc)1 (GlcNAc)7 (Man)3
KEGG glycan G04245

Cross-references:
* CCSD
* GlyTouCan: G26274XX
* JCGGDB: JCGG-STR010807
